PR:000000019
Xenopus laevis, iPTMnet

Note: the organism is that of the substrates

Substrates (phosphorylation sites) (1):
- cdc20.L (cell division cycle 20 L homeolog): S50 (PRO); T64 (PRO); T68 (PRO); T79 (PRO); PMID 12855955
